Transport systems of one family in the Transporter Classification Database (Holins).

Putative holin, Gp33 of 127 aas and 2 TMSs
Example: Gp33 of Mycobacterial phage Cjw1 [Mycobacterial phage]
Protein: Q857X8 - Gp33 - Mycobacterium phage Cjw1 - 2 TMS

Putative holin Gp36 of 84 aas and 2 TMSs (Catalão et al. 2012).
Example: Gp36 of mycobacterial phage PBI1 [Mycobacterial phages]
Protein: Q19ZD1 - Gp36 - Mycobacterium phage PBI1 - 2 TMS

Putative holin Gp10 of 137 aas and 2 or 3 TMSs
Example: Gp10 of mycobacterial phage Timshel [Mycobacterial phage]
Protein: G1DB28 - Gp10 - Mycobacterium phage Timshel - 3 TMS

Putative holin, Gp29 of 134 aas and 2 TMSs
Example: Gp29 of mycobacterial phage Charlie [Mycobacterial phage]
Protein: G1FTW7 - Gp29 - Mycobacterium phage Charlie - 2 TMS

Putative holin Gp14 of 144 aas and 2 TMSs
Example: Gp14 of mycobacterial phage EricB [Mycobacterial phage]
Protein: G1EBN6 - Gp14 - Mycobacterium phage EricB - 2 TMS

Putative holin of 146 aas and 2 TMSs
Example: Putative holin of Mycobacterium massiliense [Actinobacteria]
Protein: H0I9I2 - Uncharacterized protein - Mycobacterium massiliense CCUG 48898 - 2 TMS

Mycobacterial phage D29 holin of 141 aas, Gp11. Gp11 shows a lipid concentration-dependent conformational switch from an α-helix to a β-sheet structure (Lella and Mahalakshmi 2013). Toxicity has been studied showing that TMS 1 (but not TMS 2) and a C-terminal coiled-coil region are essential for activity because the latter is necessary for holin aggregation, insertion into the membrane and bacterial cell death (Kamilla and Jain 2015). A role for TMS 2 in pore formation has been proposed (Lella and Mahalakshmi 2016). The first TMS has been engineered to form a nanopore (Lella and Mahalakshmi 2016). The D29 and Chy1 phage holins are identical in amino acid sequence (Gan et al. 2016).
Example: Holin, gp11 of Mycobacterial phage D29. [Virus]
Protein: 11 (O64204) - Holin - Mycobacterium phage D29 (Mycobacteriophage D29) - 2 TMS

Putative holin of 138 aas and 2 TMSs
Example: Putative holin of Mycobacterium abscessus [Actinobacteria]
Protein: B1MNI9 - Uncharacterized protein - Mycobacterium abscessus (strain ATCC 19977 / DSM 44196) - 2 TMS

Holin of 136 aas and 2 TMSs, gp255.
Example: gp255 of Mycobacterium phage Pleione
Substrates: protein
Protein: G3M576 - Gp255 - Mycobacterium phage Pleione - 2 TMS

Uncharacterized protein of 145 aas and 4 TMSs.
Example: UP of Demequina flava
Protein: WP_061961504.1 - hypothetical protein - Demequina flava - 4 TMS

Holin of 145 aas and 2 N-terminal TMSs and possibly 1 C-terminal TMS of Mycobacterium phage MS619 (Zhao et al. 2025).
Example: Holin of Mycobacterium phage MS619
Substrates: protein
Protein: WXX09721.1 - holin - Mycobacterium phage MS619 - 1 TMS

Substrates: molecule
Protein: XRX10841.1

Putative holin of 69 aas and 2 TMSs
Example: Putative holin of Actinomyces neuii [Actinobacteria]
Protein: K0YS85 - Uncharacterized protein - Actinomyces neuii BVS029A5 - 2 TMS

Putative holin of 67 aas and 2 TMSs, Gp31 of mycobacterial phage Brujita
Example: Gp31 of mycobacterial phage Brujita [Mycobacterial phage]
Protein: B5U399 - Gp31 - Mycobacterium phage Brujita - 2 TMS

Putative holin of 67 aas and 2 TMSs
Example: Gp27 of mycobacterial phage Che9c [Mycobacterial phage]
Protein: Q854X0 - Gp27 - Mycobacterium phage Che9c - 2 TMS

Putative holin of 68 aas and 2 TMSs
Example: Putative holin of Mobiluncus mulieris [Actinobacteria]
Protein: E0QPQ7 - Putative uncharacterized protein - Mobiluncus mulieris ATCC 35239 - 2 TMS

Holin of 64 aas and 2 TMSs, HolB (Delisle et al. 2006; Leprince et al. 2022).
Example: HolB of phage Ar-1 or Vp4 (deep blue) [Actinobacterial phage]
Protein: Q45NF1 - Holin - Actinomyces phage Av-1 - 2 TMS

TMEM125 family member of 65 aas and 2 TMSs.
Example: TMEM125 protein of Podoviridae sp.
Protein: DAY34413.1 - MAG TPA: TMEM125 protein family protein - Podoviridae sp. - 2 TMS

Putative holin of 178 aas and 2 TMSs, Gp48
Example: Gp48 and mycobacterial phage Ares [Mycobacterial phage]
Protein: G8I7H6 - Gp48 - Mycobacterium phage Ares - 2 TMS

Holin of 173 aas and 2 TMSs.
Example: Holin of Mycobacterium phage Jolie1
Substrates: protein
Protein: YP_009009241.1 - holin - Mycobacterium phage Jolie1 - 2 TMS

Putative holin of 106 aas and 2 TMSs, Gp54 (Catalão et al. 2012).
Example: Gp54 of Mycobacterial phage Omega [Mycobacterial phage]
Protein: Q854L0 - Gp54 - Mycobacterium phage Omega - 2 TMS

Putative holin of 98 aas and 2 TMSs, Gp71
Example: Gp71 of mycobacterial phage Corndog [Mycobacterial phage]
Protein: Q856M3 - Gp71 - Mycobacterium phage Corndog - 2 TMS

Putative holin, Gp17 of 144 aas and 4 TMSs
Example: Gp17 of Mycobacterial phage Daisy [Actinobacterial phage]
Protein: G1BLH4 - Gp17 - Mycobacterium phage Daisy - 5 TMS

Putative holin of 113 aas and 4 TMSs
Example: Putative holin of Nocardia farcinica [Actinobacteria]
Protein: Q5YST5 - Putative uncharacterized protein - Nocardia farcinica (strain IFM 10152) - 4 TMS

Putative holin, Gp16 of 135 aas and 4 TMSs
Example: Gp16 of mycobacterial phage Acadian [Actinobacterial phage]
Protein: G8I8E9 - Gp16 - Mycobacterium phage Acadian - 4 TMS

Putative holin, Gp32 of 150 aas and 4 TMSs
Example: Gp32 of Mycobacterial phage Larva [Actinobacterial phage]
Protein: G1FMT4 - Gp32 - Mycobacterium phage Larva - 4 TMS

Putative holin, Gp31 of 128 aas and ~3 TMSs
Example: Gp31 of Mycobacterial phage TM4 [Actinobacterial phage]
Protein: Q9ZX47 - Gp31 - Mycobacterium phage TM4 - 2 TMS

This is The Mycobacterial 2 TMS Phage Holin (M2 Hol) Family (TC 1.E.36).